Curated chemical-gene interactions, Comparative Toxicogenomics Database (part 11 of 19)
Organism: Rattus norvegicus

- the compound affects the reaction [Dexamethasone results in increased activity of TAT protein] (PMID 8975639)
- [the compound Chloride results in increased abundance of the compound] which results in decreased expression of TAX1BP1 mRNA (PMID 39012411)
- [the compound Chloride results in increased abundance of the compound] which results in decreased expression of TBC1D22B mRNA (PMID 39012411)
- [the compound Chloride results in increased abundance of the compound] which results in decreased expression of TCEAL8 mRNA (PMID 39012411)
- [the compound Chloride results in increased abundance of the compound] which results in decreased expression of TCHP mRNA (PMID 39012411)
- [the compound Chloride results in increased abundance of the compound] which results in increased activity of TDO2 protein (PMID 35489423)
- [the compound Chloride results in increased abundance of the compound] which results in increased expression of TEPP mRNA (PMID 39012411)
- Acetylcysteine inhibits the reaction [[[the compound Chloride results in increased abundance of the compound] which co-treated with hydroquinone] results in decreased expression of TET1 mRNA] (PMID 33188856)
- [the compound Chloride results in increased abundance of the compound] which affects the expression of TET1 mRNA (PMID 39119833)
- [[the compound Chloride results in increased abundance of the compound] which co-treated with Acetylcysteine] results in decreased expression of TET1 mRNA (PMID 33188856)
- [[the compound Chloride results in increased abundance of the compound] which co-treated with hydroquinone] results in decreased expression of TET1 mRNA (PMID 33188856)
- [the compound Chloride results in increased abundance of the compound] which results in decreased expression of TET1 mRNA (PMID 33188856)
- [the compound Chloride results in increased abundance of the compound] which results in decreased expression of TEX15 mRNA (PMID 39012411)
- [the compound Chloride results in increased abundance of the compound] which results in increased expression of TEX36 mRNA (PMID 39012411)
- [the compound Chloride results in increased abundance of the compound] which results in increased expression of TG mRNA (PMID 39012411)
- [the compound Chloride results in increased abundance of the compound] which results in increased expression of TGAP1 mRNA (PMID 39012411)
- [the compound Chloride results in increased abundance of the compound] which results in increased expression of TGFB1 mRNA (PMID 37244046)
- [the compound Chloride results in increased abundance of the compound] which results in increased expression of TGFB1 protein (PMID 37244046)
- Calcium Carbonate promotes the reaction [Cholecalciferol inhibits the reaction [[the compound Chloride results in increased abundance of the compound] which results in increased expression of TGFB1 mRNA]] (PMID 37244046)
- Calcium Carbonate promotes the reaction [Cholecalciferol inhibits the reaction [[the compound Chloride results in increased abundance of the compound] which results in increased expression of TGFB1 protein]] (PMID 37244046)
- Cholecalciferol inhibits the reaction [[the compound Chloride results in increased abundance of the compound] which results in increased expression of TGFB1 mRNA] (PMID 37244046)
- Cholecalciferol inhibits the reaction [[the compound Chloride results in increased abundance of the compound] which results in increased expression of TGFB1 protein] (PMID 37244046)
- myricetin inhibits the reaction [[Streptozocin co-treated with the compound] results in increased expression of TGFB1 protein] (PMID 25240712)
- [Streptozocin co-treated with the compound] results in increased expression of TGFB1 protein (PMID 25240712)
- [the compound Chloride results in increased abundance of the compound] which results in decreased expression of TGFB2 mRNA (PMID 39012411)
- [the compound Chloride results in increased abundance of the compound] which results in increased expression of THRSP mRNA (PMID 39012411)
- Acetylcysteine inhibits the reaction [[[the compound Chloride results in increased abundance of the compound] which co-treated with hydroquinone] results in decreased expression of TIMP2 mRNA] (PMID 33188856)
- Acetylcysteine inhibits the reaction [[the compound Chloride results in increased abundance of the compound] which results in decreased expression of TIMP2 mRNA] (PMID 33188856)
- [[the compound Chloride results in increased abundance of the compound] which co-treated with hydroquinone] results in decreased expression of TIMP2 mRNA (PMID 33188856)
- [the compound Chloride results in increased abundance of the compound] which results in decreased expression of TIMP2 mRNA (PMID 33188856)
- Acetylcysteine inhibits the reaction [[[the compound Chloride results in increased abundance of the compound] which co-treated with hydroquinone] results in decreased expression of TIMP3 mRNA] (PMID 33188856)
- Acetylcysteine inhibits the reaction [[the compound Chloride results in increased abundance of the compound] which results in decreased expression of TIMP3 mRNA] (PMID 33188856)
- [[the compound Chloride results in increased abundance of the compound] which co-treated with hydroquinone] results in decreased expression of TIMP3 mRNA (PMID 33188856)
- [the compound Chloride results in increased abundance of the compound] which results in decreased expression of TIMP3 mRNA (PMID 33188856)
- [the compound Chloride results in increased abundance of the compound] which results in increased expression of TINF2 mRNA (PMID 39012411)
- [the compound Chloride results in increased abundance of the compound] which results in decreased expression of TJP1 mRNA (PMID 31390532)
- [the compound Chloride results in increased abundance of the compound] which results in decreased expression of TJP1 protein (PMID 31390532)
- Chlorogenic Acid inhibits the reaction [[the compound Chloride results in increased abundance of the compound] which results in decreased expression of TJP1 mRNA] (PMID 31390532)
- Chlorogenic Acid inhibits the reaction [[the compound Chloride results in increased abundance of the compound] which results in decreased expression of TJP1 protein] (PMID 31390532)
- [the compound Chloride results in increased abundance of the compound] which results in decreased expression of TLE1 mRNA (PMID 39012411)
- [the compound Chloride results in increased abundance of the compound] which results in decreased expression of TLR2 mRNA (PMID 39012411)
- agomelatine inhibits the reaction [[the compound Chloride results in increased abundance of the compound] which results in increased expression of TLR4 protein] (PMID 36356678)
- [the compound Chloride results in increased abundance of the compound] which results in increased expression of TLR4 protein (PMID 36356678)
- diallyl disulfide inhibits the reaction [the compound results in increased expression of TLR4 protein] (PMID 39536426)
- icariin inhibits the reaction [the compound results in increased expression of TLR4 mRNA] (PMID 39197519)
- TEMPOL-H inhibits the reaction [the compound results in increased expression of TLR4 mRNA] (PMID 39522715)
- [the compound Chloride results in increased abundance of the compound] which results in increased expression of TMCO4 mRNA (PMID 39012411)
- [the compound Chloride results in increased abundance of the compound] which results in decreased expression of TMED7 mRNA (PMID 39012411)
- [the compound Chloride results in increased abundance of the compound] which results in increased expression of TMEM116 mRNA (PMID 39012411)
- 4-phenylbutyric acid inhibits the reaction [[the compound Chloride results in increased abundance of the compound] which results in increased expression of TMEM132A mRNA] (PMID 38001299)
- [the compound Chloride results in increased abundance of the compound] which results in increased expression of TMEM132A mRNA (PMID 38001299)
- isoquercitrin inhibits the reaction [[the compound Chloride results in increased abundance of the compound] which results in increased expression of TMEM132A mRNA] (PMID 38001299)
- [the compound Chloride results in increased abundance of the compound] which results in decreased expression of TMEM263 mRNA (PMID 39012411)
- [the compound Chloride results in increased abundance of the compound] which results in decreased expression of TMEM65 mRNA (PMID 39012411)
- [the compound Chloride results in increased abundance of the compound] which results in decreased expression of TMEM71 mRNA (PMID 39012411)
- [the compound Chloride results in increased abundance of the compound] which results in increased expression of TMOD1 mRNA (PMID 39012411)
- [the compound Chloride results in increased abundance of the compound] which results in decreased expression of TMTC3 mRNA (PMID 39012411)
- Acetylcysteine inhibits the reaction [the compound results in increased expression of TNF protein] (PMID 33740178)
- Berberine inhibits the reaction [[the compound co-treated with Aluminum co-treated with Fluorides] results in increased expression of TNF mRNA] (PMID 29170048)
- Berberine inhibits the reaction [[the compound co-treated with Aluminum co-treated with Fluorides] results in increased expression of TNF protein] (PMID 29170048)
- bergenin inhibits the reaction [the compound results in increased expression of TNF protein] (PMID 37949422)
- brusatol inhibits the reaction [zingerone inhibits the reaction [[the compound Chloride results in increased abundance of the compound] which results in increased expression of TNF protein]] (PMID 38595292)
- [the compound Chloride results in increased abundance of the compound] which results in increased expression of TNF mRNA (PMID 29527696)
- [the compound Chloride results in increased abundance of the compound] which results in increased expression of TNF protein (PMID 31390532, 31639282, 32781062)
- [the compound co-treated with Aluminum co-treated with Fluorides] results in increased expression of TNF mRNA (PMID 29170048)
- [the compound co-treated with Aluminum co-treated with Fluorides] results in increased expression of TNF protein (PMID 29170048)
- the compound inhibits the reaction [Lipopolysaccharides results in increased expression of TNF mRNA] (PMID 27496894)
- the compound promotes the reaction [Dietary Fats results in increased expression of TNF mRNA] (PMID 39142430)
- carvacrol inhibits the reaction [the compound results in increased expression of TNF mRNA] (PMID 35316447)
- Chlorogenic Acid inhibits the reaction [[the compound Chloride results in increased abundance of the compound] which results in increased expression of TNF protein] (PMID 31390532)
- Cholecalciferol inhibits the reaction [[the compound Chloride results in increased abundance of the compound] which results in increased expression of TNF protein] (PMID 37244046)
- chrysin inhibits the reaction [the compound results in increased expression of TNF mRNA] (PMID 37224935)
- dendropanoxide inhibits the reaction [[the compound Chloride results in increased abundance of the compound] which results in increased expression of TNF protein] (PMID 36718047)
- diallyl disulfide inhibits the reaction [the compound results in increased expression of TNF protein] (PMID 39536426)
- Fatty Acids, Omega-3 inhibits the reaction [[[nickel chloride results in increased abundance of Nickel] co-treated with [the compound Chloride results in increased abundance of the compound]] results in increased expression of TNF protein] (PMID 31639282)
- galangin inhibits the reaction [[the compound Chloride results in increased abundance of the compound] which results in increased expression of TNF protein] (PMID 35384154)
- Gallic Acid inhibits the reaction [the compound results in increased expression of TNF protein] (PMID 37886005)
- icariin inhibits the reaction [the compound results in increased expression of TNF mRNA] (PMID 39197519)
- (+)-JQ1 compound inhibits the reaction [the compound results in increased expression of TNF mRNA] (PMID 34392152)
- (+)-JQ1 compound inhibits the reaction [the compound results in increased expression of TNF protein] (PMID 34392152)
- [Lead co-treated with the compound co-treated with Mercury co-treated with Arsenic] results in increased expression of TNF protein (PMID 37676925)
- Lithium inhibits the reaction [the compound results in increased expression of TNF protein] (PMID 20455018)
- [Magnesium co-treated with Vitamin D] inhibits the reaction [the compound results in increased expression of TNF protein] (PMID 38759447)
- Mirtazapine inhibits the reaction [the compound results in increased expression of TNF protein] (PMID 37403423)
- morin inhibits the reaction [the compound results in increased expression of TNF protein] (PMID 38238535)
- Nebivolol inhibits the reaction [the compound results in increased expression of TNF mRNA] (PMID 29408764)
- [[nickel chloride results in increased abundance of Nickel] co-treated with [the compound Chloride results in increased abundance of the compound]] results in increased expression of TNF protein (PMID 31639282)
- pinostrobin inhibits the reaction [the compound results in increased expression of TNF protein] (PMID 37342552)
- royal jelly inhibits the reaction [[the compound Chloride results in increased abundance of the compound] which results in increased expression of TNF mRNA] (PMID 29527696)
- [Selenium co-treated with Zinc] inhibits the reaction [[Lead co-treated with the compound co-treated with Mercury co-treated with Arsenic] results in increased expression of TNF protein] (PMID 37676925)
- Selenium inhibits the reaction [[Lead co-treated with the compound co-treated with Mercury co-treated with Arsenic] results in increased expression of TNF protein] (PMID 37676925)
- Silymarin inhibits the reaction [[the compound Chloride results in increased abundance of the compound] which results in increased expression of TNF protein] (PMID 36718047)
- TEMPOL-H inhibits the reaction [the compound results in increased expression of TNF protein] (PMID 39522715)
- Triiodothyronine inhibits the reaction [[the compound Chloride results in increased abundance of the compound] which results in increased expression of TNF protein] (PMID 36868496)
- Vitamin D inhibits the reaction [the compound results in increased expression of TNF protein] (PMID 38759447)
- wogonin inhibits the reaction [[the compound Chloride results in increased abundance of the compound] which results in increased expression of TNF protein] (PMID 32781062)
- Zinc inhibits the reaction [[Lead co-treated with the compound co-treated with Mercury co-treated with Arsenic] results in increased expression of TNF protein] (PMID 37676925)
- zingerone inhibits the reaction [[the compound Chloride results in increased abundance of the compound] which results in increased expression of TNF protein] (PMID 38595292)
- [the compound Chloride results in increased abundance of the compound] which results in decreased expression of TNFRSF11B mRNA (PMID 30933759)
- [the compound Chloride results in increased abundance of the compound] which results in increased expression of TNFRSF1A mRNA (PMID 39012411)
- [the compound Chloride results in increased abundance of the compound] which results in increased expression of TNFSF11 mRNA (PMID 30933759)
- [the compound Chloride results in increased abundance of the compound] which results in increased expression of TNFSF13B mRNA (PMID 39012411)
- [the compound Chloride results in increased abundance of the compound] which results in increased expression of TNNC2 mRNA (PMID 39012411)
- agomelatine inhibits the reaction [[the compound Chloride results in increased abundance of the compound] which results in increased expression of TNNI3 protein] (PMID 36356678)
- [the compound Chloride results in increased abundance of the compound] which results in increased expression of TNNI3 protein (PMID 36356678)
- [the compound Chloride results in increased abundance of the compound] which results in decreased expression of TOB2 mRNA (PMID 39012411)
- Acetylcysteine inhibits the reaction [[the compound Chloride results in increased abundance of the compound] which results in increased expression of TP53 protein] (PMID 33031904)
- Acetylcysteine inhibits the reaction [the compound results in increased phosphorylation of TP53 protein] (PMID 27658547)
- [the compound Chloride results in increased abundance of the compound] which results in increased expression of and affects the localization of TP53 protein (PMID 33031904)
- the compound results in increased expression of and results in increased phosphorylation of TP53 protein (PMID 21467746)
- the compound results in increased expression of and results in increased ubiquitination of TP53 protein (PMID 18463101)
- [Magnesium co-treated with Vitamin D] inhibits the reaction [the compound results in increased expression of TP53 mRNA] (PMID 38759447)
- Magnesium inhibits the reaction [the compound results in increased expression of TP53 mRNA] (PMID 38759447)
- pifithrin inhibits the reaction [[the compound Chloride results in increased abundance of the compound] which results in increased expression of TP53 protein] (PMID 33031904)
- Vitamin D inhibits the reaction [the compound results in increased expression of TP53 mRNA] (PMID 38759447)
- [the compound Chloride results in increased abundance of the compound] which results in decreased expression of TP53I11 mRNA (PMID 39012411)
- [the compound Chloride results in increased abundance of the compound] which results in increased expression of TPCN2 mRNA (PMID 39012411)
- [the compound Chloride results in increased abundance of the compound] which results in increased expression of TPM3 mRNA (PMID 39012411)
- [the compound Chloride results in increased abundance of the compound] which results in decreased expression of TRIB2 mRNA (PMID 39012411)
- [the compound Chloride results in increased abundance of the compound] which results in increased expression of TRIM17 mRNA (PMID 39012411)
- [the compound Chloride results in increased abundance of the compound] which results in decreased expression of TRIM2 mRNA (PMID 39012411)
- [the compound Chloride results in increased abundance of the compound] which results in increased expression of TRIM65 mRNA (PMID 39012411)
- [the compound Chloride results in increased abundance of the compound] which results in decreased expression of TRMT12 mRNA (PMID 39012411)
- TEMPOL-H inhibits the reaction [the compound results in decreased expression of TRPC1 protein] (PMID 39522715)
- [the compound Chloride results in increased abundance of the compound] which results in decreased expression of TRPS1 mRNA (PMID 39012411)
- [the compound Chloride results in increased abundance of the compound] which results in increased expression of TRPV1 mRNA (PMID 39012411)
- the compound inhibits the reaction [[Capsaicin results in increased activity of TRPV1 protein] which results in increased uptake of Calcium] (PMID 23264033)
- [the compound Chloride results in increased abundance of the compound] which results in increased expression of TRPV6 mRNA (PMID 39012411)
- [the compound Chloride results in increased abundance of the compound] which results in increased expression of TSG101 mRNA (PMID 39012411)
- [the compound Chloride results in increased abundance of the compound] which results in increased expression of TSGA10 mRNA (PMID 39012411)
- [the compound co-treated with Lead co-treated with Arsenic co-treated with Mercury co-treated with Chromium co-treated with Nickel] affects the expression of TSHB protein (PMID 38797200)
- Melatonin inhibits the reaction [the compound results in decreased expression of TSHB mRNA] (PMID 16948784)
- [the compound Chloride results in increased abundance of the compound] which results in decreased expression of TSKU mRNA (PMID 39012411)
- [the compound Chloride results in increased abundance of the compound] which results in decreased expression of TSNAX mRNA (PMID 39012411)
- [the compound Chloride results in increased abundance of the compound] which results in decreased expression of TSPAN2 mRNA (PMID 39012411)
- [the compound Chloride results in increased abundance of the compound] which results in decreased expression of TSPYL4 mRNA (PMID 39012411)
- [the compound Chloride results in increased abundance of the compound] which results in decreased expression of TTC9B mRNA (PMID 39012411)
- [the compound Chloride results in increased abundance of the compound] which results in increased expression of TTN mRNA (PMID 39012411)
- [the compound Chloride results in increased abundance of the compound] which results in decreased expression of TUBGCP6 mRNA (PMID 39012411)
- [the compound Chloride results in increased abundance of the compound] which results in decreased expression of TXNDC11 mRNA (PMID 39012411)
- agomelatine inhibits the reaction [[the compound Chloride results in increased abundance of the compound] which results in decreased expression of TXNRD1 mRNA] (PMID 37819390)
- [the compound Chloride results in increased abundance of the compound] which results in decreased expression of TXNRD1 mRNA (PMID 37819390)
- [the compound Chloride results in increased abundance of the compound] which results in increased expression of TXNRD1 mRNA (PMID 39012411)
- [cadmium acetate results in increased abundance of the compound] which results in increased expression of UCP2 protein (PMID 33404196)
- puerarin inhibits the reaction [[cadmium acetate results in increased abundance of the compound] which results in increased expression of UCP2 protein] (PMID 33404196)
- [n-(n-nonyl)-deoxygalactonojirimycin results in decreased activity of UGCG protein] which results in decreased susceptibility to the compound (PMID 21436125)
- [the compound Chloride results in increased abundance of the compound] which results in increased expression of UGT2A3 mRNA (PMID 39012411)
- [the compound Chloride results in increased abundance of the compound] which results in decreased expression of UNC13B mRNA (PMID 39012411)
- [the compound Chloride results in increased abundance of the compound] which results in increased expression of UPB1 mRNA (PMID 39012411)
- [the compound Chloride results in increased abundance of the compound] which results in increased expression of USH1G mRNA (PMID 39012411)
- [the compound Chloride results in increased abundance of the compound] which results in decreased expression of USP13 mRNA (PMID 39012411)
- [the compound Chloride results in increased abundance of the compound] which results in decreased expression of USP24 mRNA (PMID 39012411)
- [the compound Chloride results in increased abundance of the compound] which results in decreased expression of USP48 mRNA (PMID 39012411)
- [the compound Chloride results in increased abundance of the compound] which results in increased expression of UST5R mRNA (PMID 39012411)
- [the compound Chloride results in increased abundance of the compound] which results in increased expression of UTS2 mRNA (PMID 39012411)
- [the compound Chloride results in increased abundance of the compound] which results in increased expression of VAV3 mRNA (PMID 39012411)
- [the compound Chloride results in increased abundance of the compound] which results in decreased expression of VDR mRNA (PMID 37244046)
- [the compound Chloride results in increased abundance of the compound] which results in decreased expression of VDR protein (PMID 37244046)
- Calcium Carbonate promotes the reaction [Cholecalciferol inhibits the reaction [[the compound Chloride results in increased abundance of the compound] which results in decreased expression of VDR mRNA]] (PMID 37244046)
- Calcium Carbonate promotes the reaction [Cholecalciferol inhibits the reaction [[the compound Chloride results in increased abundance of the compound] which results in decreased expression of VDR protein]] (PMID 37244046)
- Cholecalciferol inhibits the reaction [[the compound Chloride results in increased abundance of the compound] which results in decreased expression of VDR mRNA] (PMID 37244046)
- Cholecalciferol inhibits the reaction [[the compound Chloride results in increased abundance of the compound] which results in decreased expression of VDR protein] (PMID 37244046)
- myricetin inhibits the reaction [[Streptozocin co-treated with the compound] results in increased expression of VEGFA protein] (PMID 25240712)
- [Streptozocin co-treated with the compound] results in increased expression of VEGFA protein (PMID 25240712)
- [Vitamin D co-treated with Magnesium] inhibits the reaction [the compound results in decreased expression of VEGFA protein] (PMID 38759447)
- [the compound Chloride results in increased abundance of the compound] which results in increased expression of VGF mRNA (PMID 39012411)
- [the compound Chloride results in increased abundance of the compound] which results in decreased expression of VGLL4 mRNA (PMID 39012411)
- [the compound Chloride results in increased abundance of the compound] which results in decreased expression of VLDLR mRNA (PMID 39012411)
- [the compound Chloride results in increased abundance of the compound] which results in decreased expression of VOM2R11 mRNA (PMID 39012411)
- [the compound Chloride results in increased abundance of the compound] which results in decreased expression of VWA3A mRNA (PMID 39012411)
- [the compound Chloride results in increased abundance of the compound] which results in decreased expression of WDPCP mRNA (PMID 39012411)
- [the compound Chloride results in increased abundance of the compound] which results in decreased expression of WDR26 mRNA (PMID 39012411)
- [the compound Chloride results in increased abundance of the compound] which results in increased expression of WIF1 mRNA (PMID 39012411)
- [the compound Chloride results in increased abundance of the compound] which results in decreased expression of WIPF1 mRNA (PMID 39012411)
- [the compound Chloride results in increased abundance of the compound] which results in decreased expression of WLS mRNA (PMID 39012411)
- [the compound Chloride results in increased abundance of the compound] which results in decreased expression of WNK1 mRNA (PMID 39012411)
- [the compound Chloride results in increased abundance of the compound] which results in decreased expression of WNT5B mRNA (PMID 39012411)
- [the compound Chloride results in increased abundance of the compound] which results in decreased expression of WWTR1 mRNA (PMID 39012411)
- 4-phenylbutyric acid inhibits the reaction [[the compound Chloride results in increased abundance of the compound] which results in increased expression of XBP1 mRNA] (PMID 38001299)
- 4-phenylbutyric acid inhibits the reaction [[the compound Chloride results in increased abundance of the compound] which results in increased expression of XBP1 protein] (PMID 38001299)
- [the compound Chloride results in increased abundance of the compound] which results in increased expression of XBP1 mRNA (PMID 38001299)
- [the compound Chloride results in increased abundance of the compound] which results in increased expression of XBP1 protein (PMID 38001299)
- Gallic Acid inhibits the reaction [the compound results in increased expression of XBP1 mRNA] (PMID 37886005)
- isoquercitrin inhibits the reaction [[the compound Chloride results in increased abundance of the compound] which results in increased expression of XBP1 mRNA] (PMID 38001299)
- isoquercitrin inhibits the reaction [[the compound Chloride results in increased abundance of the compound] which results in increased expression of XBP1 protein] (PMID 38001299)
- morin inhibits the reaction [the compound results in increased splicing of XBP1 mRNA] (PMID 38238535)
- Quercetin inhibits the reaction [the compound results in increased expression of XBP1 mRNA] (PMID 35714484)
- Quercetin inhibits the reaction [the compound results in increased expression of XBP1 protein] (PMID 35714484)
- [the compound Chloride results in increased abundance of the compound] which results in increased expression of XIRP2 mRNA (PMID 39012411)
- [the compound Chloride results in increased abundance of the compound] which results in increased expression of YOD1 mRNA (PMID 39012411)
- [the compound Chloride results in increased abundance of the compound] which results in increased expression of YPEL2 mRNA (PMID 39012411)
- [the compound Chloride results in increased abundance of the compound] which results in decreased expression of YWHAE mRNA (PMID 39012411)
- [the compound Chloride results in increased abundance of the compound] which results in decreased expression of ZBTB49 mRNA (PMID 39012411)
- [the compound Chloride results in increased abundance of the compound] which results in decreased expression of ZBTB8A mRNA (PMID 39012411)
- [the compound Chloride results in increased abundance of the compound] which results in decreased expression of ZC3H6 mRNA (PMID 39012411)
- [the compound Chloride results in increased abundance of the compound] which results in decreased expression of ZC3HAV1L mRNA (PMID 39012411)
- [the compound Chloride results in increased abundance of the compound] which results in increased expression of ZCWPW2 mRNA (PMID 39012411)
- [the compound Chloride results in increased abundance of the compound] which results in increased expression of ZDHHC17 mRNA (PMID 39012411)

Compound: Cadmium (MeSH D002104)
